Mast Cell Module module (process level)
AsthmaMap. Organism: Homo sapiens.

Steps:
1. FcεR1 complex (2xFcεR1 (FCER1A:2xFCER1G:MS4A2):2xIgE) [MAST CELL] + Allergen => FcεR1 complex (2xFcεR1 (FCER1A:MS4A2:2xFCER1G):2xIgE:Allergen) [MAST CELL]
2. FcεR1 complex (2xFcεR1 (FCER1A:MS4A2:2xFCER1G):2xIgE:Allergen) [MAST CELL] => FcεR1 complex (2xFcεR1 (FCER1A:MS4A2 {phosphorylated}:2xFCER1G {phosphorylated}):2xIgE:Allergen) [MAST CELL]
3. FcεR1 complex (2xFcεR1 (FCER1A:MS4A2 {phosphorylated}:2xFCER1G {phosphorylated}):2xIgE:Allergen) [MAST CELL] + LYN [MAST CELL] => FcεR1 complex (2xFcεR1 (FCER1A:MS4A2 {phosphorylated}:2xFCER1G {phosphorylated}):LYN:2xIgE:Allergen) [MAST CELL]
4. FcεR1 complex (2xFcεR1 (FCER1A:MS4A2 {phosphorylated}:2xFCER1G {phosphorylated}):LYN:2xIgE:Allergen) [MAST CELL] + SYK [MAST CELL] => FcεR1 complex (2xFcεR1 (FCER1A:MS4A2 {phosphorylated}:2xFCER1G {phosphorylated}):2xIgE:Allergen:LYN:SYK) [MAST CELL]
5. FcεR1 complex (2xFcεR1 (FCER1A:MS4A2 {phosphorylated}:2xFCER1G {phosphorylated}):2xIgE:Allergen:LYN:SYK) [MAST CELL] => FcεR1 complex (2xFcεR1 (FCER1A:MS4A2 {phosphorylated}:2xFCER1G {phosphorylated}):2xIgE:Allergen:LYN:SYK {phosphorylated}) [MAST CELL]
6. LAT2 [MAST CELL] => LAT2 {phosphorylated} [MAST CELL] (catalysed by FcεR1 complex (2xFcεR1 (FCER1A:MS4A2 {phosphorylated}:2xFCER1G {phosphorylated}):2xIgE:Allergen:LYN:SYK {phosphorylated}) [MAST CELL])
7. SHC1 [MAST CELL] => SHC1 {phosphorylated} [MAST CELL] (catalysed by FcεR1 complex (2xFcεR1 (FCER1A:MS4A2 {phosphorylated}:2xFCER1G {phosphorylated}):2xIgE:Allergen:LYN:SYK {phosphorylated}) [MAST CELL])
8. NTAL [MAST CELL] => NTAL {phosphorylated} [MAST CELL] (catalysed by FcεR1 complex (2xFcεR1 (FCER1A:MS4A2 {phosphorylated}:2xFCER1G {phosphorylated}):2xIgE:Allergen:LYN:SYK {phosphorylated}) [MAST CELL])
9. LAT2-GRB2-SOS1-SHC1 (GRB2:SOS1:SHC1 {phosphorylated}:NTAL {phosphorylated}:GAB2) [MAST CELL] => LAT2-GRB2-SOS1-SHC1 (GRB2:SOS1:SHC1 {phosphorylated}:NTAL {phosphorylated}:GAB2 {phosphorylated}) [MAST CELL] (catalysed by FcεR1 complex (2xFcεR1 (FCER1A:MS4A2 {phosphorylated}:2xFCER1G {phosphorylated}):2xIgE:Allergen:LYN:SYK {phosphorylated}) [MAST CELL])
10. PRKCQ-DAG (PRKCQ:DAG) [MAST CELL] => PRKCQ-DAG (PRKCQ {phosphorylated}:DAG) [MAST CELL] (catalysed by FcεR1 complex (2xFcεR1 (FCER1A:MS4A2 {phosphorylated}:2xFCER1G {phosphorylated}):2xIgE:Allergen:LYN:SYK {phosphorylated}) [MAST CELL])
11. LAT2 {phosphorylated} [MAST CELL] + GRB2-SOS1-SHC1 (GRB2:SOS1:SHC1 {phosphorylated}) [MAST CELL] => LAT2-GRB2-SOS1-SHC1 (GRB2:SOS1:SHC1 {phosphorylated}:LAT2 {phosphorylated}) [MAST CELL]
12. Ras-GDP (GDP:HRAS) [MAST CELL] => Ras-GTP (GTP:HRAS) [MAST CELL] (catalysed by LAT2-GRB2-SOS1-SHC1 (GRB2:SOS1:SHC1 {phosphorylated}:LAT2 {phosphorylated}) [MAST CELL], IRS1/2-GRB2-SOS1 (GRB2:SOS1:IRS1/2 {phosphorylated}) [MAST CELL])
13. LAT2-GRB2-SOS1-SHC1 (GRB2:SOS1:SHC1 {phosphorylated}:LAT2 {phosphorylated}) [MAST CELL] + GRAP2-LCP2 (GRAP2:LCP2) [MAST CELL] => LAT2-...GRAP2 complex (GRB2:SOS1:SHC1 {phosphorylated}:LAT2 {phosphorylated}:LCP2:GRAP2) [MAST CELL]
14. Ras-GTP (GTP:HRAS) [MAST CELL] => Ras-GDP (GDP:HRAS) [MAST CELL]
15. RAF1 [MAST CELL] => RAF1 {phosphorylated} [MAST CELL] (catalysed by Ras-GTP (GTP:HRAS) [MAST CELL])
16. MAP2K1 [MAST CELL] => MAP2K1 {phosphorylated} [MAST CELL] (catalysed by RAF1 {phosphorylated} [MAST CELL])
17. MAP2K2 [MAST CELL] => MAP2K2 {phosphorylated} [MAST CELL] (catalysed by RAF1 {phosphorylated} [MAST CELL])
18. MAPK3 [MAST CELL] => MAPK3 {phosphorylated} [MAST CELL] (catalysed by MAP2K1 {phosphorylated} [MAST CELL], MAP2K2 {phosphorylated} [MAST CELL])
19. MAPK1 [MAST CELL] => MAPK1 {phosphorylated} [MAST CELL] (catalysed by MAP2K1 {phosphorylated} [MAST CELL], MAP2K2 {phosphorylated} [MAST CELL])
20. PLA2G4A {phosphorylated} [MAST CELL] => PLA2G4A {phosphorylated} [MAST CELL] (catalysed by MAPK3 {phosphorylated} [MAST CELL], MAPK1 {phosphorylated} [MAST CELL])
21. MAPK3 {phosphorylated} [MAST CELL] => 2xMAPK3 {phosphorylated} [MAST CELL]
22. Phosphatidylcholine [MAST CELL] => Arachidonate [MAST CELL] (catalysed by PLA2G4A {phosphorylated} [MAST CELL])
23. Plasmanylcholine [MAST CELL] => Lyso-PAF [MAST CELL] (catalysed by PLA2G4A {phosphorylated} [MAST CELL])
24. Arachidonate [MAST CELL] => PGG2 [MAST CELL] (catalysed by 2xPTGS1 [MAST CELL], 2xPTGS2 [MAST CELL])
25. Arachidonate [MAST CELL] => 5(S)-HpETE [MAST CELL] (catalysed by ALOX5-FLAP (ALOX5:ALOX5AP) [MAST CELL])
26. Arachidonate [MAST CELL] => 15(S)-HpETE [MAST CELL] (catalysed by ALOX15 [MAST CELL], ALOX15B [MAST CELL])
27. Arachidonate [MAST CELL] => 12(S)-HpETE [MAST CELL] (catalysed by ALOX12 [MAST CELL], ALOX15 [MAST CELL])
28. Arachidonate [MAST CELL] => 12(R)-HpETE [MAST CELL] (catalysed by ALOX12B [MAST CELL])
29. PGG2 [MAST CELL] => PGH2 [MAST CELL] (catalysed by 2xPTGS1 [MAST CELL], 2xPTGS2 [MAST CELL])
30. PGH2 [MAST CELL] => PGD2 [MAST CELL] (catalysed by PTGDS [MAST CELL], 2xHPGDS [MAST CELL])
31. PGH2 [MAST CELL] => PGF2α [MAST CELL] (catalysed by FAM213B [MAST CELL])
32. PGH2 [MAST CELL] => PGI2 [MAST CELL] (catalysed by PTGIS [MAST CELL])
33. PGH2 [MAST CELL] => PGE2 [MAST CELL] (catalysed by 2xPTGES [MAST CELL], PTGES3 [MAST CELL])
34. PGH2 [MAST CELL] => PGF2α [MAST CELL] (catalysed by AKR1C3 [MAST CELL])
35. PGH2 [MAST CELL] => TXA2 [MAST CELL] (catalysed by TBXAS1 [MAST CELL])
36. PGH2 [MAST CELL] => 12S-HHTrE [MAST CELL]
37. PGD2 [MAST CELL] => PGJ2 [MAST CELL]
38. PGD2 [MAST CELL] => 15-deoxy-PGD2 [MAST CELL]
39. PGD2 [MAST CELL] => 11β-PGF2α [MAST CELL]
40. PGD2 [MAST CELL] => 11-epi-PGF2α [MAST CELL] (catalysed by AKR1C3 [MAST CELL])
41. PGD2 [MAST CELL] => 15-keto-PGD2 [MAST CELL] (catalysed by 2xHPGD [MAST CELL])
42. PGD2 [MAST CELL] => PGD2 (catalysed by ABCC2 [MAST CELL])
43. PGJ2 [MAST CELL] => Δ12-PGJ2 [MAST CELL]
44. Δ12-PGJ2 [MAST CELL] => 15-deoxy-Δ12,14-PGJ2 [MAST CELL]
45. PGF2α [MAST CELL] => 15-keto-PGF2α [MAST CELL] (catalysed by 2xHPGD [MAST CELL])
46. PGF2α [MAST CELL] => PGF2α (catalysed by ABCC4 [MAST CELL])
47. PGI2 [MAST CELL] => 6-keto-PGF1α [MAST CELL]
48. 6-keto-PGF1α [MAST CELL] => 15-keto-PGI2 [MAST CELL]
49. PGE2 [MAST CELL] => PGF2α [MAST CELL] (catalysed by CBR1 [MAST CELL])
50. PGE2 [MAST CELL] => 15-keto-PGE2 [MAST CELL] (catalysed by 2xHPGD [MAST CELL])
51. PGE2 [MAST CELL] => PGE2 (catalysed by ABCC4 [MAST CELL], ABCC1 [MAST CELL], ABCC2 [MAST CELL])
52. PGE2 [MAST CELL] => PGA2 [MAST CELL]
53. PGA2 [MAST CELL] => 15-deoxy-PGA2 [MAST CELL]
54. PGA2 [MAST CELL] => PGC2 [MAST CELL]
55. PGC2 [MAST CELL] => PGB2 [MAST CELL]
56. TXA2 [MAST CELL] => TXB2 [MAST CELL]
57. TXB2 [MAST CELL] => 11-dehydro-TXB2 [MAST CELL] (catalysed by TXDH [MAST CELL])
58. 5(S)-HpETE [MAST CELL] => LTA4 [MAST CELL] (catalysed by ALOX5-FLAP (ALOX5:ALOX5AP) [MAST CELL])
59. 5(S)-HpETE [MAST CELL] => 5(S)-HETE [MAST CELL] (catalysed by GPX1 [MAST CELL], GPX2 [MAST CELL], GPX4 [MAST CELL])
60. LTA4 [MAST CELL] => 5,6-Epoxytetraene [MAST CELL]
61. LTA4 [MAST CELL] => LTB4 [MAST CELL] (catalysed by LTA4H [MAST CELL])
62. LTA4 [MAST CELL] => LTC4 [MAST CELL] (catalysed by LTC4S [MAST CELL])
63. LTA4 [MAST CELL] => EXA4 [MAST CELL] (catalysed by ALOX15 [MAST CELL])
64. 5,6-Epoxytetraene [MAST CELL] => LXA4 [MAST CELL] (catalysed by ALOX12 [MAST CELL])
65. 5,6-Epoxytetraene [MAST CELL] => LXB4 [MAST CELL] (catalysed by ALOX12 [MAST CELL])
66. LTB4 [MAST CELL] => LTB4 (catalysed by ABCC4 [MAST CELL])
67. LTC4 [MAST CELL] => LTC4 (catalysed by ABCC1 [MAST CELL], ABCC4 [MAST CELL], ABCC2 [MAST CELL], ABCC3 [MAST CELL], ABCC6 [MAST CELL], ABCC10 [MAST CELL], ABCC11 [MAST CELL])
68. LTC4 => LTD4 (catalysed by 2xGGT5 [MAST CELL])
69. LTD4 => LTE4 (catalysed by 2xDPEP1 [MAST CELL], 2xDPEP2 [MAST CELL], 2xDPEP3 [MAST CELL])
70. EXA4 [MAST CELL] => EXC4 [MAST CELL] (catalysed by ALOX5-FLAP (ALOX5:ALOX5AP) [MAST CELL])
71. EXC4 [MAST CELL] => EXC4
72. EXC4 => EXD4 (catalysed by 2xGGT5 [MAST CELL])
73. EXD4 => EXE4 (catalysed by 2xDPEP1 [MAST CELL], 2xDPEP3 [MAST CELL], 2xDPEP2 [MAST CELL])
74. 5(S)-HETE [MAST CELL] => 5-oxo-ETE [MAST CELL] (catalysed by 5-HEDH [MAST CELL])
75. 5-oxo-ETE [MAST CELL] => 5-oxo-ETE
76. 15(S)-HpETE [MAST CELL] => 5,6-Epoxytetraene [MAST CELL]
77. 15(S)-HpETE [MAST CELL] => 15(S)-HETE [MAST CELL] (catalysed by GPX1 [MAST CELL], GPX2 [MAST CELL], GPX4 [MAST CELL])
78. 15(S)-HETE [MAST CELL] => 15-oxo-ETE [MAST CELL] (catalysed by 15-HEDH [MAST CELL])
79. 12(S)-HpETE [MAST CELL] => 12-oxo-ETE [MAST CELL]
80. 12(S)-HpETE [MAST CELL] => 12(S)-HETE [MAST CELL]
81. 12(S)-HpETE [MAST CELL] => Heopxilin A3 [MAST CELL]
82. 12(S)-HpETE [MAST CELL] => Hepoxilin B3 [MAST CELL]
83. Heopxilin A3 [MAST CELL] => Trioxilin A3 [MAST CELL]
84. Hepoxilin B3 [MAST CELL] => Trioxilin B3 [MAST CELL]
85. 12(R)-HpETE [MAST CELL] => 12(R)-HETE [MAST CELL] (catalysed by GPX1 [MAST CELL], GPX2 [MAST CELL], GPX4 [MAST CELL])
86. Lyso-PAF [MAST CELL] => PAF [MAST CELL] (catalysed by LPCAT2 {phosphorylated} [MAST CELL])
87. PAF [MAST CELL] => PAF (catalysed by ABCB1 [MAST CELL])
88. 2xMAPK3 {phosphorylated} [MAST CELL] => 2xMAPK3 {phosphorylated} [NUCLEUS]
89. FOS [NUCLEUS] => FOS {phosphorylated} [NUCLEUS] (catalysed by 2xMAPK3 {phosphorylated} [NUCLEUS], 2xMAPK1 {phosphorylated} [NUCLEUS], MAPK8 {phosphorylated} [NUCLEUS], MAPK9 {phosphorylated} [NUCLEUS], MAPK10 {phosphorylated} [NUCLEUS])
90. JUN {phosphorylated} [NUCLEUS] + FOS {phosphorylated} [NUCLEUS] => JUN-FOS (JUN {phosphorylated}:FOS {phosphorylated}) [NUCLEUS]
91. JUN-FOS (JUN {phosphorylated}:FOS {phosphorylated}) [NUCLEUS] stimulates Gene expression [NUCLEUS]
92. IL3 [MAST CELL] => IL3 (several steps; stimulated by Gene expression [NUCLEUS])
93. IL5 [MAST CELL] => IL5 (several steps; stimulated by Gene expression [NUCLEUS])
94. TNF [MAST CELL] => TNF (several steps; stimulated by Gene expression [NUCLEUS])
95. CSF2 [MAST CELL] => CSF2 (several steps; stimulated by Gene expression [NUCLEUS])
96. IL13 [MAST CELL] => IL13 (several steps; stimulated by Gene expression [NUCLEUS])
97. IL13 + IL13RA1-TYK2 (IL13RA1:TYK2) [MAST CELL] => IL13RA1-TYK2 (IL13RA1:TYK2:IL13) [MAST CELL]
98. IL4R-JAK1 (JAK1:IL4R) [MAST CELL] + IL13RA1-TYK2 (IL13RA1:TYK2:IL13) [MAST CELL] => IL13R (IL4R:IL13RA1:TYK2:JAK1 {phosphorylated}:IL13) [MAST CELL]
99. STAT6 [MAST CELL] => STAT6 {phosphorylated} [MAST CELL] (catalysed by IL4R type I (T cell, NK cell) (IL4R:IL4:IL2RG:JAK3 {phosphorylated}:JAK1 {phosphorylated}) [MAST CELL], IL4R type II (IL4:JAK1 {phosphorylated}:IL4R:IL13RA1:TYK2) [MAST CELL], IL13R (IL4R:IL13RA1:TYK2:JAK1 {phosphorylated}:IL13) [MAST CELL])
100. STAT3 [MAST CELL] => STAT3 {phosphorylated} [MAST CELL] (catalysed by IL13R (IL4R:IL13RA1:TYK2:JAK1 {phosphorylated}:IL13) [MAST CELL])
101. STAT6 {phosphorylated} [MAST CELL] => 2xSTAT6 {phosphorylated} [MAST CELL]
102. 2xSTAT6 {phosphorylated} [MAST CELL] => 2xSTAT6 {phosphorylated} [NUCLEUS]
103. (synthesis) => GATA3 mRNA [NUCLEUS] (requires GATA3 gene [NUCLEUS] and 2xSTAT6 {phosphorylated} [NUCLEUS])
104. (synthesis) => GATA3 [NUCLEUS] (requires GATA3 mRNA [NUCLEUS])
105. (synthesis) => IL4 mRNA [NUCLEUS] (requires IL4 gene [NUCLEUS] and GATA3 [NUCLEUS])
106. IL4 mRNA [NUCLEUS] => FCER1A [MAST CELL]
107. (synthesis) => IL4 [MAST CELL] (requires FCER1A [MAST CELL])
108. IL4 [MAST CELL] => IL4
109. IL4R-JAK1 (JAK1:IL4R) [MAST CELL] + IL4 => IL4R-JAK1 (IL4:JAK1:IL4R) [MAST CELL]
110. IL4R-JAK1 (IL4:JAK1:IL4R) [MAST CELL] + IL2RG-JAK3 (IL2RG:JAK3) [MAST CELL] => IL4R type I (T cell, NK cell) (IL4R:IL4:IL2RG:JAK3 {phosphorylated}:JAK1 {phosphorylated}) [MAST CELL]
111. IL4R-JAK1 (IL4:JAK1:IL4R) [MAST CELL] + IL13RA1-TYK2 (IL13RA1:TYK2) [MAST CELL] => IL4R type II (IL4:JAK1 {phosphorylated}:IL4R:IL13RA1:TYK2) [MAST CELL]
112. INPP5D [MAST CELL] => INPP5D {phosphorylated} [MAST CELL] (stimulated by IL4R type I (T cell, NK cell) (IL4R:IL4:IL2RG:JAK3 {phosphorylated}:JAK1 {phosphorylated}) [MAST CELL], IL4R type II (IL4:JAK1 {phosphorylated}:IL4R:IL13RA1:TYK2) [MAST CELL])
113. IRS1/2 [MAST CELL] => IRS1/2 {phosphorylated} [MAST CELL] (catalysed by IL4R type I (T cell, NK cell) (IL4R:IL4:IL2RG:JAK3 {phosphorylated}:JAK1 {phosphorylated}) [MAST CELL], IL4R type II (IL4:JAK1 {phosphorylated}:IL4R:IL13RA1:TYK2) [MAST CELL])
114. FES [MAST CELL] + IL4R type I (T cell, NK cell) (IL4R:IL4:IL2RG:JAK3 {phosphorylated}:JAK1 {phosphorylated}) [MAST CELL] => IL4R type I (T cell, NK cell) (IL4R:IL4:IL2RG:JAK3 {phosphorylated}:JAK1 {phosphorylated}:FES) [MAST CELL]
115. IRS1/2 {phosphorylated} [MAST CELL] + GRB2-SOS1 (GRB2:SOS1) [MAST CELL] => IRS1/2-GRB2-SOS1 (GRB2:SOS1:IRS1/2 {phosphorylated}) [MAST CELL]
116. IL4R type I (T cell, NK cell) (IL4R:IL4:IL2RG:JAK3 {phosphorylated}:JAK1 {phosphorylated}:FES) [MAST CELL] + IRS2 [MAST CELL] => IL4R type I (T cell, NK cell) (IL4R:IL4:IL2RG:JAK3 {phosphorylated}:JAK1 {phosphorylated}:FES:IRS2) [MAST CELL]
117. STAT3 {phosphorylated} [MAST CELL] => 2xSTAT3 {phosphorylated} [MAST CELL]
118. 2xSTAT3 {phosphorylated} [MAST CELL] => 2xSTAT3 {phosphorylated} [NUCLEUS]
119. MAPK1 {phosphorylated} [MAST CELL] => 2xMAPK1 {phosphorylated} [MAST CELL]
120. 2xMAPK1 {phosphorylated} [MAST CELL] => 2xMAPK1 {phosphorylated} [NUCLEUS]
121. LAT2-...GRAP2 complex (GRB2:SOS1:SHC1 {phosphorylated}:LAT2 {phosphorylated}:LCP2:GRAP2) [MAST CELL] + PLCG1 [MAST CELL] => LAT2-...PLC-gamma complex (GRB2:SOS1:SHC1 {phosphorylated}:LAT2 {phosphorylated}:PLCG1:GRAP2:LCP2) [MAST CELL]
122. LAT2-...PLC-gamma complex (GRB2:SOS1:SHC1 {phosphorylated}:LAT2 {phosphorylated}:PLCG1:GRAP2:LCP2) [MAST CELL] => LAT2-...PLC-gamma complex (LCP2 {phosphorylated}:LAT2 {phosphorylated}:GRB2:SHC1 {phosphorylated}:SOS1:GRAP2:PLCG1) [MAST CELL]
123. LAT2-...PLC-gamma complex (LCP2 {phosphorylated}:LAT2 {phosphorylated}:GRB2:SHC1 {phosphorylated}:SOS1:GRAP2:PLCG1) [MAST CELL] + VAV1 [MAST CELL] => LAT2-...VAV complex (SHC1 {phosphorylated}:SOS1:GRAP2:PLCG1:LAT2 {phosphorylated}:GRB2:LCP2 {phosphorylated}:VAV1) [MAST CELL]
124. LAT2-...VAV complex (SHC1 {phosphorylated}:SOS1:GRAP2:PLCG1:LAT2 {phosphorylated}:GRB2:LCP2 {phosphorylated}:VAV1) [MAST CELL] + TEC [MAST CELL] + PI(3,4,5)P3 [MAST CELL] => LAT2-...TEC complex (SHC1 {phosphorylated}:SOS1:GRAP2:PLCG1:LAT2 {phosphorylated}:GRB2:LCP2 {phosphorylated}:VAV1:TEC:PI(3,4,5)P3) [MAST CELL]
125. LAT2-...VAV complex (SHC1 {phosphorylated}:SOS1:GRAP2:PLCG1:LAT2 {phosphorylated}:GRB2:LCP2 {phosphorylated}:VAV1) [MAST CELL] + PI(3,4,5)P3 [MAST CELL] => LAT2-...VAV-P complex (SHC1 {phosphorylated}:SOS1:GRAP2:PLCG1:LAT2 {phosphorylated}:GRB2:LCP2 {phosphorylated}:VAV1 {phosphorylated}:PI(3,4,5)P3) [MAST CELL]
126. PI(4,5)P2 [MAST CELL] => DAG [MAST CELL] + I(1,4,5)P3 [MAST CELL] (catalysed by LAT2-...TEC complex (SHC1 {phosphorylated}:SOS1:GRAP2:PLCG1:LAT2 {phosphorylated}:GRB2:LCP2 {phosphorylated}:VAV1:TEC:PI(3,4,5)P3) [MAST CELL])
127. I(1,4,5)P3 [MAST CELL] => PI(3,4,5)P3 [MAST CELL]
128. 2xITPR3 [ENDOPLASMIC RETICULUM] + I(1,4,5)P3 [MAST CELL] => ITPR1-IP3 (2xITPR3:I(1,4,5)P3) [ENDOPLASMIC RETICULUM]
129. 2xITPR2 [ENDOPLASMIC RETICULUM] + I(1,4,5)P3 [MAST CELL] => ITPR1-IP3 (2xITPR2:I(1,4,5)P3) [ENDOPLASMIC RETICULUM]
130. 2xITPR1 [ENDOPLASMIC RETICULUM] + I(1,4,5)P3 [MAST CELL] => ITPR1-IP3 (2xITPR1:I(1,4,5)P3) [ENDOPLASMIC RETICULUM]
131. PI(3,4,5)P3 [MAST CELL] => I(1,4,5)P3 [MAST CELL] (catalysed by PTEN [MAST CELL])
132. PI(3,4,5)P3 [MAST CELL] + PDPK1 [MAST CELL] => PIP3-PDPK1 (PDPK1 {phosphorylated}:PI(3,4,5)P3) [MAST CELL]
133. PI(3,4,5)P3 [MAST CELL] + AKT {phosphorylated at S473} [MAST CELL] => PIP3-AKT (AKT {phosphorylated at S473}:PI(3,4,5)P3) [MAST CELL]
134. PIP3-AKT (AKT {phosphorylated at S473}:PI(3,4,5)P3) [MAST CELL] => PIP3-AKT (AKT {phosphorylated at T308, phosphorylated at S473}:PI(3,4,5)P3) [MAST CELL] (catalysed by PIP3-PDPK1 (PDPK1 {phosphorylated}:PI(3,4,5)P3) [MAST CELL])
135. PIP3-AKT (AKT {phosphorylated at T308, phosphorylated at S473}:PI(3,4,5)P3) [MAST CELL] => AKT {phosphorylated at T308, phosphorylated at S473} [MAST CELL] + PI(3,4,5)P3 [MAST CELL]
136. AKT {phosphorylated at T308, phosphorylated at S473} [MAST CELL] => AKT {phosphorylated at T308, phosphorylated at S473} [NUCLEUS]
137. AKT {phosphorylated at T308, phosphorylated at S473} [NUCLEUS] stimulates Gene expression [NUCLEUS]
138. Ca2+ [ENDOPLASMIC RETICULUM] => Ca2+ [MAST CELL] (catalysed by ITPR1-IP3 (2xITPR3:I(1,4,5)P3) [ENDOPLASMIC RETICULUM], ITPR1-IP3 (2xITPR2:I(1,4,5)P3) [ENDOPLASMIC RETICULUM], ITPR1-IP3 (2xITPR1:I(1,4,5)P3) [ENDOPLASMIC RETICULUM])
139. CALM1 [MAST CELL] + Ca2+ [MAST CELL] => Calmodulin (Ca2+:CALM1) [MAST CELL]
140. Ca2+ [MAST CELL] => Ca2+
141. Ca2+ [MAST CELL] stimulates Mast cell degranulation [MAST CELL]
142. Ca2+ => Ca2+ [MAST CELL]
143. Ca2+ => Ca2+ [MAST CELL] (catalysed by TRPC1 [MAST CELL])
144. Histamine [MAST CELL] => Histamine (several steps; stimulated by Mast cell degranulation [MAST CELL])
145. Heparin [MAST CELL] => Heparin (several steps; stimulated by Mast cell degranulation [MAST CELL])
146. TPSB2 [MAST CELL] => TPSB2 (several steps; stimulated by Mast cell degranulation [MAST CELL])
147. TPSAB1 [MAST CELL] => TPSAB1 (several steps; stimulated by Mast cell degranulation [MAST CELL])
148. DAG [MAST CELL] + PRKCQ [MAST CELL] => PRKCQ-DAG (PRKCQ:DAG) [MAST CELL]
149. LAT2-...VAV-P complex (SHC1 {phosphorylated}:SOS1:GRAP2:PLCG1:LAT2 {phosphorylated}:GRB2:LCP2 {phosphorylated}:VAV1 {phosphorylated}:PI(3,4,5)P3) [MAST CELL] + RAC1-GDP (RAC1:GDP) [MAST CELL] => LAT2-...RAC1 complex (RAC1-GDP (RAC1:GTP):SHC1 {phosphorylated}:SOS1:GRAP2:PLCG1:LAT2 {phosphorylated}:GRB2:LCP2 {phosphorylated}:VAV1 {phosphorylated}:PI(3,4,5)P3) [MAST CELL] (catalysed by LAT2-...VAV-P complex (SHC1 {phosphorylated}:SOS1:GRAP2:PLCG1:LAT2 {phosphorylated}:GRB2:LCP2 {phosphorylated}:VAV1 {phosphorylated}:PI(3,4,5)P3) [MAST CELL])
150. 2xPAK1 [MAST CELL] => 2xPAK1 {phosphorylated} [MAST CELL] (catalysed by LAT2-...RAC1 complex (RAC1-GDP (RAC1:GTP):SHC1 {phosphorylated}:SOS1:GRAP2:PLCG1:LAT2 {phosphorylated}:GRB2:LCP2 {phosphorylated}:VAV1 {phosphorylated}:PI(3,4,5)P3) [MAST CELL])
151. 2xPAK2 [MAST CELL] => 2xPAK2 {phosphorylated} [MAST CELL] (catalysed by LAT2-...RAC1 complex (RAC1-GDP (RAC1:GTP):SHC1 {phosphorylated}:SOS1:GRAP2:PLCG1:LAT2 {phosphorylated}:GRB2:LCP2 {phosphorylated}:VAV1 {phosphorylated}:PI(3,4,5)P3) [MAST CELL])
152. 2xPAK3 [MAST CELL] => 2xPAK3 {phosphorylated} [MAST CELL] (catalysed by LAT2-...RAC1 complex (RAC1-GDP (RAC1:GTP):SHC1 {phosphorylated}:SOS1:GRAP2:PLCG1:LAT2 {phosphorylated}:GRB2:LCP2 {phosphorylated}:VAV1 {phosphorylated}:PI(3,4,5)P3) [MAST CELL])
153. MAP3K1 [MAST CELL] => MAP3K1 {phosphorylated} [MAST CELL] (stimulated by 2xPAK1 {phosphorylated} [MAST CELL], 2xPAK2 {phosphorylated} [MAST CELL], 2xPAK3 {phosphorylated} [MAST CELL])
154. MAP2K4 [MAST CELL] => MAP2K4 {phosphorylated} [MAST CELL] (catalysed by MAP3K1 {phosphorylated} [MAST CELL])
155. MAP2K7 [MAST CELL] => MAP2K7 {phosphorylated} [MAST CELL] (catalysed by MAP3K1 {phosphorylated} [MAST CELL])
156. MAPK8 [MAST CELL] => MAPK8 {phosphorylated} [MAST CELL] (catalysed by MAP2K4 {phosphorylated} [MAST CELL] or MAP2K7 {phosphorylated} [MAST CELL])
157. MAPK9 [MAST CELL] => MAPK9 {phosphorylated} [MAST CELL] (catalysed by MAP2K4 {phosphorylated} [MAST CELL] or MAP2K7 {phosphorylated} [MAST CELL])
158. MAPK10 [MAST CELL] => MAPK10 {phosphorylated} [MAST CELL] (catalysed by MAP2K4 {phosphorylated} [MAST CELL] or MAP2K7 {phosphorylated} [MAST CELL])
159. MAPK8 {phosphorylated} [MAST CELL] => MAPK8 {phosphorylated} [NUCLEUS]
160. JUN [NUCLEUS] => JUN {phosphorylated} [NUCLEUS] (catalysed by MAPK8 {phosphorylated} [NUCLEUS], MAPK9 {phosphorylated} [NUCLEUS], MAPK10 {phosphorylated} [NUCLEUS])
161. MAPK9 {phosphorylated} [MAST CELL] => MAPK9 {phosphorylated} [NUCLEUS]
162. MAPK10 {phosphorylated} [MAST CELL] => MAPK10 {phosphorylated} [NUCLEUS]
163. SHC1 {phosphorylated} [MAST CELL] + GRB2-SOS1 (GRB2:SOS1) [MAST CELL] => GRB2-SOS1-SHC1 (GRB2:SOS1:SHC1 {phosphorylated}) [MAST CELL]
164. NTAL {phosphorylated} [MAST CELL] + GRB2-SOS1-SHC1 (GRB2:SOS1:SHC1 {phosphorylated}) [MAST CELL] => LAT2-GRB2-SOS1-SHC1 (GRB2:SOS1:SHC1 {phosphorylated}:NTAL {phosphorylated}) [MAST CELL]
165. LAT2-GRB2-SOS1-SHC1 (GRB2:SOS1:SHC1 {phosphorylated}:NTAL {phosphorylated}) [MAST CELL] + GAB2 [MAST CELL] => LAT2-GRB2-SOS1-SHC1 (GRB2:SOS1:SHC1 {phosphorylated}:NTAL {phosphorylated}:GAB2) [MAST CELL]
166. PRKCQ-DAG (PRKCQ {phosphorylated}:DAG) [MAST CELL] => PRKCQ-DAG (PRKCQ {phosphorylated}:DAG) [MAST CELL]
167. PRKCQ-DAG (PRKCQ {phosphorylated}:DAG) [MAST CELL] + CARD11 [MAST CELL] => PRKCQ-CARD11 (PRKCQ {phosphorylated}:CARD11 {phosphorylated}:DAG) [MAST CELL]
168. PRKCQ-CARD11 (PRKCQ {phosphorylated}:CARD11 {phosphorylated}:DAG) [MAST CELL] => PRKCQ-CARD11 (PRKCQ {phosphorylated}:2xCARD11 {phosphorylated}:DAG) [MAST CELL] (several steps)
169. PRKCQ-CARD11 (PRKCQ {phosphorylated}:2xCARD11 {phosphorylated}:DAG) [MAST CELL] + BCL10-MALT1 (BCL10:MALT1) [MAST CELL] => CBM complex (PRKCQ {phosphorylated}:2xCARD11 {phosphorylated}:BCL10:MALT1:DAG) [MAST CELL]
170. CBM complex (PRKCQ {phosphorylated}:2xCARD11 {phosphorylated}:BCL10:MALT1:DAG) [MAST CELL] => CBM complex (PRKCQ {phosphorylated}:2xCARD11 {phosphorylated}:2xBCL10:2xMALT1:DAG) [MAST CELL] (several steps)
171. CBM complex (PRKCQ {phosphorylated}:2xCARD11 {phosphorylated}:2xBCL10:2xMALT1:DAG) [MAST CELL] + TRAF6 [MAST CELL] + UBE2N-UBE2V1 (UBE2V1:UBE2N) [MAST CELL] => PKC-theta... TRAF6 (PRKCQ {phosphorylated}:2xCARD11 {phosphorylated}:2xBCL10:2xMALT1:TRAF6:UBE2N:UBE2V1:DAG) [MAST CELL]
172. PKC-theta... TRAF6 (PRKCQ {phosphorylated}:2xCARD11 {phosphorylated}:2xBCL10:2xMALT1:TRAF6:UBE2N:UBE2V1:DAG) [MAST CELL] + TAB1-TAB2/3-TAK1 (TAB1:TAB2:TAK1) [MAST CELL] => PKC-theta... TAK1 (PRKCQ {phosphorylated}:2xCARD11 {phosphorylated}:2xBCL10:2xMALT1:TRAF6:UBE2N:UBE2V1:TAB1:TAB2:TAK1:DAG) [MAST CELL]
173. PKC-theta... TAK1 (PRKCQ {phosphorylated}:2xCARD11 {phosphorylated}:2xBCL10:2xMALT1:TRAF6:UBE2N:UBE2V1:TAB1:TAB2:TAK1:DAG) [MAST CELL] => PKC-theta... TAK1 (PRKCQ {phosphorylated}:2xCARD11 {phosphorylated}:2xBCL10:2xMALT1:TRAF6:UBE2N:UBE2V1:TAB1 {phosphorylated}:TAB2 {phosphorylated}:TAK1 {phosphorylated}:DAG) [MAST CELL] (several steps)
174. IKKα-IKKβ-NEMO (2xCHUK:2xIKBKB:2xIKBKG) [MAST CELL] => IKKα-IKKβ-NEMO (2xCHUK:2xIKBKB {phosphorylated}:2xIKBKG) [MAST CELL] (catalysed by PKC-theta... TAK1 (PRKCQ {phosphorylated}:2xCARD11 {phosphorylated}:2xBCL10:2xMALT1:TRAF6:UBE2N:UBE2V1:TAB1 {phosphorylated}:TAB2 {phosphorylated}:TAK1 {phosphorylated}:DAG) [MAST CELL])
175. IκBα-NFκB (NFKBIA {phosphorylated}:NFKB1:RELA) [MAST CELL] => NFκB complex (NFKB1:RELA) [MAST CELL] + NFKBIA {phosphorylated} [MAST CELL] (catalysed by IKKα-IKKβ-NEMO (2xCHUK:2xIKBKB {phosphorylated}:2xIKBKG) [MAST CELL])
176. NFκB complex (NFKB1:RELA) [MAST CELL] => NFκB complex (NFKB1:RELA) [NUCLEUS]
177. NFκB complex (NFKB1:RELA) [NUCLEUS] stimulates Gene expression [NUCLEUS]
178. FcεR1 (FCER1A:MS4A2 {phosphorylated}:2xFCER1G {phosphorylated}) [MAST CELL] + 2xIgE => FcεR1 complex (2xFcεR1 (FCER1A:2xFCER1G:MS4A2):2xIgE) [MAST CELL]
179. IL4R + JAK1 [MAST CELL] => IL4R-JAK1 (JAK1:IL4R) [MAST CELL]
180. JAK3 [MAST CELL] + IL2RG [MAST CELL] => IL2RG-JAK3 (IL2RG:JAK3) [MAST CELL]
181. LPCAT2 [MAST CELL] => LPCAT2 {phosphorylated} [MAST CELL] (stimulated by Inflammation [MAST CELL])

Genes: FCER1A, MS4A2, FCER1G, IL4R, IL4, IL2RG, JAK3, JAK1, FES, IL13RA1, TYK2, IRS2, IL13, JUN, FOS, NFKB1, RELA, GRB2, SOS1, SHC1, LAT2, LCP2, GRAP2, PRKCQ, CARD11, BCL10, MALT1, GAB2, TRAF6, UBE2N, UBE2V1, TAB1, TAB2, PLCG1, VAV1, TEC, CHUK, IKBKB, IKBKG, RAC1, NFKBIA, IRS1, ITPR3, ITPR2, ITPR1, PDPK1, AKT1, CALM1, HRAS, ALOX5, ALOX5AP, IGHE, LYN, SYK, IL3, IL5, TNF, CSF2, STAT6, INPP5D, GATA3, STAT3, MAPK8, MAPK9, MAPK10, MAPK3, MAPK1, PTGIS, PTGDS, HPGDS, PRXL2B, PTGES, CBR1, TBXAS1, PTGS1, PTGS2, PTGES3, HPGD, PTEN, PAK1, PAK2, PAK3, MAP3K1, MAP2K4, MAP2K7, TRPC1, TPSB2, TPSAB1, RAF1, PLA2G4A, ALOX12B, MAP2K1, ALOX15B, ALOX15, AKR1C3, ABCC4, GPX1, GPX2, GPX4, ABCC2, ABCC1, ALOX12, LTA4H, LTC4S, GGT5, DPEP1, DPEP2, DPEP3, LPCAT2, ABCC3, ABCB1, ABCC6, ABCC10, ABCC11, MAP2K2

Small molecules and drugs: Ca2+, DAG, GDP, GTP, PI(3,4,5)P3, I(1,4,5)P3, PGD2, PGF2α, PGE2, LTB4, LTC4, LTD4, LTE4, PAF, EXC4, EXD4, EXE4, Histamine, Heparin, PGG2, PGH2, PGI2, TXB2, PGJ2, Δ12-PGJ2, 11β-PGF2α, 15-deoxy-PGD2, 11-epi-PGF2α, 15-keto-PGE2, 15-keto-PGF2α, PI(4,5)P2, TXA2, 11-dehydro-TXB2, 15-deoxy-Δ12,14-PGJ2, 15-keto-PGD2, 6-keto-PGF1α, 15-keto-PGI2, PGA2, 15-deoxy-PGA2, PGC2, PGB2, 12S-HHTrE, 5-oxo-ETE, 12(R)-HpETE, 12(R)-HETE, Arachidonate, Phosphatidylcholine, 12(S)-HETE, 12-oxo-ETE, Heopxilin A3, 12(S)-HpETE, Hepoxilin B3, Trioxilin B3, Trioxilin A3, 5(S)-HpETE, LTA4, 15(S)-HpETE, 5,6-Epoxytetraene, LXA4, 5(S)-HETE, Lyso-PAF, Plasmanylcholine, LXB4, EXA4, 15-oxo-ETE, 15(S)-HETE

Outcomes and processes: Gene expression, Inflammation, Mast cell degranulation